Candidate Homo sapiens genes, from OCR of the figure and alias matching: EGFR, PIAS3, FOXP3, BCL2, CD4, NANOG, CD80, CD86, CCL2

Caption: STAT3 pathway activation represents a focal point of tumorigenesis and immune escape. Aberrant STAT3 activation occurs as a result of several potential upstream and downstream regulatory events including growth factor receptor signaling (e.g., epidermal growth factor (EGFR), platelet-derived growth factor (PDGF), and c-MET)), inhibition of negative regulators of STAT3 (e.g., protein tyrosine phosphatases (PTPs), suppressors of cytokine signaling (SOCS), and protein inhibitor of activated STAT 3 (PIAS3)), and microenvironmental cytokine crosstalk between immune and glioma cells. STAT3 activation transcriptionally upregulates key genes involved in proliferation, stem cell self-renewal, angiogenesis, invasiveness, and formation of the immune microenvironment. The balance of microenvironmental cytokines favors the infiltration of immunosuppressive immune cell populations, including myeloid derived suppressor cells (MDSCs), tumor-associated macrophages/microglia (TAMs), and Tregs. These cytokines activate STAT3 signaling within immune cell populations to increase immunosuppressive macrophage polarization, decreased antigen presentation, and decreased T cell activation.
Paper: The Role and Therapeutic Targeting of JAK/STAT Signaling in Glioblastoma. Alexander Ou, et al. Cancers (Basel). 2021 Feb;13(3):437. PMC7865703, F2
Pathway figure: STAT3 pathway activation represents a focal point of tumorigenesis and immune escape
